A KEGG ortholog group

Functional classification:
- KEGG Orthology (KO) > Brite Hierarchies > Protein families: genetic information processing > Transcription factors
- Transcription factors > Prokaryotic type > Other transcription factors > Others

This ortholog is transcriptional regulator of the spore photoproduct lyase operon.
KEGG ortholog K06315
Symbol: splA

Genes in model organisms:
- Bacillus subtilis subsp. subtilis 168: splA
